MNXR157879: Dipeptide transport via ABC system gly-met

Reaction: Gly-Met [side 1] + H(+) [side 1] + ADP [side 1] + phosphate [side 1] = Gly-Met [side 2] + ATP [side 1] + H2O [side 1]
Mass and charge balanced. Transport between compartments.
Compounds:
- Gly-Met (MNXM1093061; biggM:gly_met)
- H(+) (MNXM1; mnx:PROTON), H, charge 1, SMILES [H+]
- ADP (MNXM40333; chebi:456216), C10H12N5O10P2, charge -3, SMILES NC1=NC=NC2=C1N=CN2[C@@H]1O[C@H](COP(=O)([O-])OP(=O)([O-])[O-])[C@@H](O)[C@H]1O
- phosphate (MNXM9; chebi:43474), HO4P, charge -2, SMILES [H]OP(=O)([O-])[O-]
- ATP (MNXM3; chebi:30616), C10H12N5O13P3, charge -4, SMILES NC1=NC=NC2=C1N=CN2[C@@H]1O[C@H](COP(=O)([O-])OP(=O)([O-])OP(=O)([O-])[O-])[C@@H](O)[C@H]1O
- H2O (WATER; mnx:WATER), H2O, charge 0, SMILES [H]O[H]

The same reaction in each source database:
- BiGG GLYMETtr (Dipeptide transport via ABC system gly-met): ADP C10H12N5O10P2 [cytosol] + H+ [cytosol] + Phosphate [cytosol] + Gly-Met [cytosol] = ATP C10H12N5O13P3 [cytosol] + H2O H2O [cytosol] + Gly-Met [extracellular]
